Pathway: peptidoglycan recycling
Organism: Bacillus cereus (strain Q1)

Class: Cell wall biogenesis

Member: Anhydro-N-acetylmuramic acid kinase, gene anmK (BCQ_2383), UniProt B9J0X9, EC 2.7.1.170
  1,6-anhydro-N-acetyl-beta-muramate + ATP + H2O = N-acetyl-D-muramate 6-phosphate + ADP + H(+) [RHEA:24952]
  Evidence for the pathway: by sequence model
